Pathway: L-methionine biosynthesis via de novo pathway
Organism: Mycolicibacterium smegmatis (Mycobacterium smegmatis)

Class: Amino-acid biosynthesis

Sub-pathway: L-homoserine from L-aspartate
Step 1 of 3: Aspartokinase, gene ask, UniProt P41403, EC 2.7.2.4
  L-aspartate + ATP = 4-phospho-L-aspartate + ADP [RHEA:23776]
  Regulation: Feedback inhibition by lysine and threonine.
  Function: Catalyzes the phosphorylation of the beta-carboxyl group of aspartic acid with ATP to yield 4-phospho-L-aspartate, which is involved in the branched biosynthetic pathway leading to the biosynthesis of amino acids lysine, threonine, isoleucine and methionine.
Step 2 of 3: Aspartate-semialdehyde dehydrogenase, gene asd, UniProt P41404, EC 1.2.1.11
  L-aspartate 4-semialdehyde + phosphate + NADP(+) = 4-phospho-L-aspartate + NADPH + H(+) [RHEA:24284]
  Evidence for the pathway: by sequence model
